Caption: The mTOR signalling pathway. The mTOR response to growth factors is controlled by the PI3K pathway. Activation of the PI3K-Akt pathway is opposed by PTEN, a tumour suppressor. Raptor and rictor interact with mTOR to form the mTORC1 and mTORC2 complexes respectively, which mediate downstream signalling. Phosphorylation of the mTORC1 targets, ribosomal protein S6 (p70) kinases and eIF4Ebinding proteins (4E-BPs), results in promotion of mRNA translation, stimulation of protein synthesis and entry into the G1 phase of the cell cycle. The rapamycin-insensitive mTORC2 complex functions to regulate Akt and the cytoskeleton.
Paper: Delivering preventive, predictive and personalised cancer medicine for renal cell carcinoma: the challenge of tumour heterogeneity. Rosalie Fisher, et al. EPMA J. 2012;3(1):1-1. PMC3375102, F1
Pathway figure: MTOR signalling pathway
